BCH domain containing
Organism: Homo sapiens
Source: HGNC, mainclass

Members (7):
- ARHGAP1, ARHGAP8, ATCAY, BNIP2, BNIPL, GDAP2, PRUNE2